8-oxo-(d)GTP detoxification II

Organisms with evidence: Mycobacterium tuberculosis H37Rv, Homo sapiens, Escherichia coli str. K-12 substr. MG1655
Source: MetaCyc

Reaction steps:
1. dGTP + 2 hydroxyl radical => 8-oxo-dGTP + H2O (RXN-11410; spontaneous)
2. 8-oxo-dGTP + H2O => 8-oxo-dGDP + phosphate + H+ (EC 3.6.1.69; RXN-20666)
   enzyme: 8-oxo-dGTP phosphatase [Mycobacterium tuberculosis], encoded by mutT1 (Rv2985); located in cytosol
3. 8-oxo-dGDP + H2O => 8-oxo-dGMP + phosphate + H+ (EC 3.6.1.58; RXN-12816)
   enzyme: 8-oxo-deoxyguanine diphosphate phosphatase [Homo sapiens], encoded by MTH3 (Q6ZVK8); cofactors: Mg2+
   enzyme: 8-oxo-dGDP phosphatase [Mycobacterium tuberculosis], encoded by I6X235 (Rv1700); located in cytosol
   enzyme: 8-oxo-dGDP diphosphatase [Escherichia coli], encoded by mutT (b0099); located in cytosol
4. GTP + 2 hydroxyl radical => 8-oxo-GTP + H2O (RXN-11409; spontaneous)
5. 8-oxo-GTP + H2O => 8-oxo-GDP + phosphate + H+ (EC 3.6.1.69; RXN-20667)
   enzyme: 8-oxo-GTP phosphatase [Mycobacterium tuberculosis], encoded by mutT1 (Rv2985); located in cytosol
6. 8-oxo-GDP + H2O => 8-oxo-GMP + phosphate + H+ (EC 3.6.1.58; RXN-14002)
   enzyme: 8-oxo-GDP phosphatase [Mycobacterium tuberculosis], encoded by I6X235 (Rv1700); located in cytosol
   enzyme: 8-oxo-GDP diphosphatase [Escherichia coli], encoded by mutT (b0099); located in cytosol
   enzyme: 8-oxo-guanine diphosphate phosphatase [Homo sapiens], encoded by MTH3 (Q6ZVK8); cofactors: Mg2+

Genes (4): mutT1, MTH3, I6X235, mutT

Identifier: PWY-8061
Synonyms: oxidized GTP and dGTP detoxification II; oxidized guanosine triphosphate and deoxyguanosine triphosphate detoxification II,8-oxo-7,8-dihydro-guanosine-triphosphate and 8-oxo-7,8-dihydro-deoxyguanosine-triphosphate II
Pathway class: 8-oxo-GTP and 8-oxo-dGTP Detoxification; Metabolic Clusters
Linked pathways: dGTP -> superpathway of guanosine nucleotides de novo biosynthesis II; GTP -> superpathway of guanosine nucleotides de novo biosynthesis II
Expected taxonomic range: Opisthokonta; Viridiplantae; Bacteria
